Data on one enzyme class from the literature (BRENDA)
Reaction: L-serine + pyrazole = 3-(pyrazol-1-yl)-L-alanine + H2O
Natural substrates and products in Citrullus lanatus subsp. vulgaris: O-Acetyl-L-serine + pyrazole -> ? [Murakoshi 1984]
Substrates and products in Citrullus lanatus subsp. vulgaris: no activity with L-serine [Murakoshi 1984]; O-Acetyl-L-serine + 3-amino-1,2,4-triazole -> ? (10.6% of activity with pyrazole) [Murakoshi 1984]; O-Acetyl-L-serine + N-hydroxyurea -> ? (8.7% of activity with pyrazole) [Murakoshi 1984]; O-Acetyl-L-serine + pyrazole -> 3-(Pyrazol-1-yl)-L-alanine + acetate [Murakoshi 1984, Noji 1993]; O-Succinyl-L-serine + pyrazole -> ? (16.4% of activity with O-Acetyl-L-serine) [Murakoshi 1984]; O-Sulfo-L-serine + pyrazole -> ? (2.5% of activity with O-Acetyl-L-serine) [Murakoshi 1984]; O-Acetyl-L-serine + H2S -> Cysteine + acetate [Noji 1993]
Cofactors in Citrullus lanatus subsp. vulgaris: pyridoxal 5'-phosphate (1 molecule bound to each subunit) [Murakoshi 1984]; pyridoxal 5'-phosphate (maximal activation by 40% at 0.25 mM) [Murakoshi 1984]
Inhibitors (-) in Citrullus lanatus subsp. vulgaris: hydroxylamine (50 mM almost complete inhibition) [Murakoshi 1984]; potassium cyanide (10 mM almost complete inhibition) [Murakoshi 1984]
KM in Citrullus lanatus subsp. vulgaris: 2.5 mM for O-acetyl-L-serine [Murakoshi 1984]; 74 mM for pyrazole [Murakoshi 1984]
Specific activity in Citrullus lanatus subsp. vulgaris: 0.355 µmol/min/mg [Murakoshi 1984]
Source tissue in Citrullus lanatus subsp. vulgaris: seedling [Murakoshi 1984]
Subunits in Citrullus lanatus subsp. vulgaris: dimer (2 * 32000, SDS-PAGE) [Murakoshi 1984]
Molecular weight in Citrullus lanatus subsp. vulgaris: 32000 Da (2 * 32000, SDS-PAGE) [Murakoshi 1984]; 58000 Da (gel filtration) [Murakoshi 1984]
pH optimum in Citrullus lanatus subsp. vulgaris: 7.3-7.4 (O-acetyl-L-serine + pyrazole) [Murakoshi 1984]
pH range in Citrullus lanatus subsp. vulgaris: 6.5-8.5 (50% of maximal activity with O-acetyl-L-serine + pyrazole at pH 6.5 and pH 8.5) [Murakoshi 1984]
Stability in Citrullus lanatus subsp. vulgaris: sensitive to freezing even in 20% glycerol [Murakoshi 1984]
Storage in Citrullus lanatus subsp. vulgaris: 0¦C, 1 month [Murakoshi 1984]
Cloning in Citrullus lanatus subsp. vulgaris: expression in Escherichia coli [Saito 1997]
Application in Citrullus lanatus subsp. vulgaris: pharmacology (production of beta-(pyrazol-1-yl)-L-alanine for pharmacological use by enzyme overexpressed in E. coli) [Saito 1997]
Natural substrates and products in Cucumis sativus: L-Serine + pyrazole -> ? [Dunnill 1963]
Substrates and products in Cucumis sativus: L-Serine + pyrazole -> 3-(Pyrazol-1-yl)-L-alanine + H2O [Dunnill 1963]
Localisation in Cucumis sativus: cytoplasm [Dunnill 1963]
Source tissue in Cucumis sativus: seedling [Dunnill 1963]
pH optimum in Cucumis sativus: 6.7 (L-serine + pyrazole) [Dunnill 1963]
pH range in Cucumis sativus: 6.1-7.7 (38% of maximal activity with O-acetyl-L-serine + pyrazole at pH 6.1 and 56% of maximal activity at pH 7.7) [Dunnill 1963]

Enzyme: EC 4.2.1.50: pyrazolylalanine synthase.
Class: Lyases > Carbon-oxygen lyases > Hydro-lyases
Synonyms: Pyrazolealanine synthase, beta-Pyrazolylalaninase, beta-(1-Pyrazolyl)alanine synthase, beta-(1-Pyrazol-1-yl)-L-alanine synthase, beta-Ppyrazol-1-ylalanine synthetase, Cystein synthase, beta-(Pyrazol-1-yl)-L-alanine /L-cysteine synthase
BRENDA pathways: cysteine metabolism
KEGG pathways: Biosynthesis of secondary metabolites; Cysteine and methionine metabolism; Microbial metabolism in diverse environments; Sulfur metabolism
MetaCyc pathways: L-cysteine biosynthesis I
Protein in Citrullus lanatus subsp. vulgaris: water melon [Murakoshi 1984, Noji 1993, Saito 1997]
Protein in Cucumis sativus: cucumber [Dunnill 1963]
Protein in Cucumis melo: melon [Dunnill 1963]
Protein in Cucurbita pepo: pumpkin, marrow [Dunnill 1963]

References:
[Murakoshi 1984] Murakoshi, I.; Ikegami, F.; Hinuma, Y.; Hanma, Y. Purification and characterization of beta-(pyrazol-1-yl)-L-alanine synthase from Citrullus vulgaris (1984), Phytochemistry, 23, 973-977.
[Dunnill 1963] Dunnill, P.M.; Fowden, L. The biosynthesis of bety-pyrazol-1-ylalanine (1963), J. Exp. Bot., 14, 237-248.
[Noji 1993] Noji, M.; Murakoshi, I.; Saito, K. Evidence for identity of beta-pyrazolealanine synthase with cysteine synthase in watermelon: Formation of beta-pyrazolealanine by cloned cysteine synthase in vitro and in vivo (1993), Biochem. Biophys. Res. Commun., 197, 1111-1117.
[Saito 1997] Saito, K.; Kimura, N.; Ikegami, F.; Noji, M. Production of plant non-protein amino acids by recombinant enzymes of sequential biosynthetic reactions in bacteria (1997), Biol. Pharm. Bull., 20, 47-53.